Cell cycle map: CYCLINE module
Atlas of Cancer Signalling Network. Organism: Homo sapiens.

CYCLIN E module At the end of G1 phase, Cyclin E1 binds to CDK2 to form an active complex. Its activity is shut off by the formation of inactive trimers with the cyclin-dependent kinase inhibitors p27KIP1 and p21CIP1 (PMID:10385618). As cyclin E1 is synthesized, more complexes become active and CycE1/CDK2 is capable of phosphorylating p130 and p107 to release and inactivate E2F4 repressing transcriptional activity (PMID:11237530) but also RB to complete its inactivation started by CycD1/CDK4,6 (PMID:9315635). E2F1 is than released from the complex, which in turn, allows the synthesis of more cyclin E1. CycE1/CDK2 is also responsible for the phosphorylation of p27KIP1 which results in targeting p27KIP1 for degradation (PMID:10385618). CycE1/CDK2 level drops abruptly towards the end of the cycle (M phase).

Interactions:
- cyclin E1:CDK2 {phosphorylated at Thr160} [nucleus] => cyclin E1 {phosphorylated at Thr380}:CDK2 {phosphorylated at Thr160} [nucleus] (catalysed by GSK3B [nucleus]; Cyclin E phosphorylation by CDK2 at Thr-380. Autophosphorylation of the complex cyclinE/CDK2 at Thr-380 and Thr-62. Phosphorylation at Thr-380 also by GSK-3B. Two other sites of regulation: Ser-372 et Ser-384; PMID 8861947, 16131838)
- cyclin E1 {phosphorylated at Thr380}:CDK2 {phosphorylated at Thr160} [nucleus] => CDK2 {phosphorylated at Thr160} [nucleus] + cyclin E1 {phosphorylated at Thr380} [nucleus] (dissociation; PMID 8861947)
- cyclin E1 {phosphorylated at Thr380} [nucleus] => (degraded) (Degradation via the ubiquitin/proteasome system.; PMID 8861947)
- CDK2 {phosphorylated at Thr160} [nucleus] => CDK2 [nucleus] (catalysed by CDKN3 [nucleus]; PMID 11355576)
- cyclin E1 [nucleus] + CDK2 [nucleus] => CDK2:cyclin E1 [nucleus] (association; PMID 7799941)
- CDK2:cyclin E1 [nucleus] => cyclin E1:CDK2 {phosphorylated at Thr160} [nucleus] (catalysed by CDK7 {phosphorylated at Thr170}:cyclin H:MNAT1 [nucleus]; CDK activity stimulated by its CAK-complex phosphorylation.; PMID 12459251, 12814430, 7629134)
- CDK2:cyclin E1 [nucleus] + p27Kip1 [nucleus] => CDK2/cyclin E1*/CDKN1B (CDK2:cyclin E1:p27Kip1) [nucleus] (association; Complex cyclinE-CDK2 inhibited by its interaction with CKI.; PMID 10385618)
- CDK2:cyclin E1 [nucleus] => CDK2/cyclin E1 (CDK2 {phosphorylated at Tyr14, phosphorylated at Tyr15}:cyclin E1) [nucleus] (catalysed by WEE1 [nucleus])
- p27Kip1 [nucleus] => p27Kip1 {phosphorylated at Thr187} [nucleus] (catalysed by cyclin E1:CDK2 {phosphorylated at Thr160} [nucleus]; Phosphorylation of p27 by cyclin E/CDK2 at Thr-187 results in targeting p27 for its degradation by proteolysis; PMID 10385618)
- p130:E2F4:HDAC1:DP2:SUV39H1:SIN3B [nucleus] => SUV39H1:DP2:HDAC1:E2F4:p130 {phosphorylated}:SIN3B [nucleus] (catalysed by cyclin E1:CDK2 {phosphorylated at Thr160} [nucleus], cyclin D1*/CDK6/CDKN1B (cyclin D1:CDK6 {phosphorylated at Thr}:p27Kip1) [nucleus], cyclin D1*/CDK4/CDKN1B (cyclin D1:CDK4 {phosphorylated at Thr172}:p27Kip1) [nucleus], cyclin D1*/CDK6/CDKN1A (cyclin D1:CDK6:p21Cip) [nucleus], cyclin D1*/CDK4/CDKN1A (cyclin D1:CDK4:p21Cip) [nucleus]; PMID 12006580)
- pRB*/E2F1/DP1*/SWI/SNF (pRB {phosphorylated}:DP1:SWI/SNF:E2F1) [nucleus] => pRB*/E2F1/DP1 (pRB {phosphorylated}:DP1:E2F1) [nucleus] + SWI/SNF {phosphorylated} [nucleus] (uncertain step; catalysed by cyclin E1:CDK2 {phosphorylated at Thr160} [nucleus]; pRB phosphorylation Brg1 phosphorylation Brg1 (in the SWI/SNF complex) and pRB are phosphorylated, simultaneously with the complex dissociation. Phosphorylation of pRB Phosphorylation of Brg1 (SWI/SNF complex); PMID 9315635, 12006580, 11420722)
- cyclin E1:CDK2 {phosphorylated at Thr160} [nucleus] + p21Cip [nucleus] => cyclin E1*/CDK2/CDKN1A (CDK2 {phosphorylated at Thr160}:cyclin E1:p21Cip) [nucleus] (association; PMID 12836612)
- p107 [nucleus] + cyclin E1:CDK2 {phosphorylated at Thr160} [nucleus] => cyclin E1*/CDK2/p107 (cyclin E1:CDK2 {phosphorylated at Thr160}:p107) [nucleus] (association; PMID 15456871, 12006580, 11237530)
- p130 {phosphorylated} [nucleus] + cyclin E1:CDK2 {phosphorylated at Thr160} [nucleus] => cyclin E1*/CDK2/p130 (cyclin E1:CDK2 {phosphorylated at Thr160}:p130 {phosphorylated}) [nucleus] (association; p130 binds to and inhibits cyclinE-CDK2, independantly of its phosphorylation state.; PMID 15456871, 12006580, 11237530)

Genes: RB1, TFDP1, E2F1, CCNE1, CCNE2, CDK2, CCND1, CCND2, CCND3, CDK6, RBL2, E2F4, HDAC1, TFDP2, SUV39H1, CDK4, SIN3B, CDKN1B, ARID1A, CDK7, CCNH, MNAT1, CDKN1A, RBL1, CDKN3, GSK3B, WEE1